Pathway figure: WNT signalling pathway map enriched with genes up-regulated in tumorgraft-forming tumors
Paper: Genomic characterization of explant tumorgraft models derived from fresh patient tumor tissue. David J Monsma, et al. J Transl Med. 2012;10:125-125. PMC3439334, F5
Possible Homo sapiens genes, matched automatically to the figure's text: PLAU, PLG, TAB1, SRC, SMAD2, SMAD3, CAT, SHE, GSK3B, VAV1, NLK, CTNNB1, RHOA, CDC42, RAC1, LIMK2, MMP7, HRAS, PAK1, EIF4E, MTOR, CP
Possible Mus musculus genes, matched automatically to the figure's text: Plau, Plg, Tab1, Src, Smad2, Smad3, Cat, She, Vav1, Nlk, Ctnnb1, Rhoa, Cdc42, Myc, Rac1, Limk2, Rock2, Mmp7, Hras, Melc, Pak1, Eif4e, Mapk1, Mtor, Cp, Mapk3

Caption: WNT signalling pathway map enriched with genes up-regulated in tumorgraft-forming tumors. The MetaCore™ pathway analysis suite (GeneGo-Thomson Reuters, St. Joseph, MI) identified a pathway map for WNT signalling. VEGF-A, Frizzled, β-catenin, FAK-1, c-Myc, Laminin 1, XIAP, p21, MELP, and 4E-BP1 present in this pathway were all up-regulated in tumorgraft forming tumors.
